NOS3 (Homo sapiens): relations recorded in PhosphoSitePlus

NOS3 has its phosphorylation controlled by ABL1 [PMID 18083107, 32653904]; AKT1 [PMID 10376602, 10376603, 10671564, 10908731, 11029403, 11044445 and 113 more]; CDK5 [PMID 16270749, 19962452, 20213743, 23312004, 24275569, 27251275 and 4 more]; MAPK1 [PMID 35182051]; MAPK14 [PMID 16270749, 19962452, 20213743, 23312004, 24275569, 27251275 and 4 more]; MAPK8 [PMID 16270749, 19962452, 20213743, 23312004, 24275569, 27251275 and 4 more]; PIM1 [PMID 10671564, 12171920, 15136572, 19962452, 20166139, 20479254 and 12 more]; PKN2 [PMID 10973320, 23312004, 23911959, 24670416, 32781622, 33539947 and 1 more]; PRKAA1 [PMID 10376603, 10671564, 11029403, 11292821, 11319202, 11397791 and 109 more]; PRKACA [PMID 10376602, 10376603, 10671564, 10908731, 11029403, 11292821 and 117 more]; PRKCA [PMID 10671564, 11292821, 11397791, 12511559, 12574113, 12644458 and 33 more]; PRKG2 [PMID 10376603, 10671564, 11029403, 11292821, 11319202, 11397791 and 114 more]; PTK2B [PMID 18483407, 19934023, 28444132, 29030392]; ROCK1 [PMID 10671564, 11292821, 11397791, 12511559, 12574113, 12644458 and 33 more].
NOS3 has its state changed by AKT1 [PMID 10376602, 10376603, 10671564, 10908731, 11029403, 11044445 and 113 more].